Curated chemical-gene interactions, Comparative Toxicogenomics Database (part 9 of 16)
Organism: Mus musculus

- [2,4,4'-trichlorobiphenyl co-treated with the compound co-treated with 2,4,5,2',5'-pentachlorobiphenyl co-treated with 2,2',3',4,4',5-hexachlorobiphenyl co-treated with 2,4,5,2',4',5'-hexachlorobiphenyl co-treated with PCB 180] results in increased expression of MCPT8 mRNA (PMID 25510870)
- [2,4,4'-trichlorobiphenyl co-treated with the compound co-treated with 2,4,5,2',5'-pentachlorobiphenyl co-treated with 2,2',3',4,4',5-hexachlorobiphenyl co-treated with 2,4,5,2',4',5'-hexachlorobiphenyl co-treated with PCB 180] results in decreased expression of MCPT-PS1 mRNA (PMID 25510870)
- [2,4,4'-trichlorobiphenyl co-treated with the compound co-treated with 2,4,5,2',5'-pentachlorobiphenyl co-treated with 2,2',3',4,4',5-hexachlorobiphenyl co-treated with 2,4,5,2',4',5'-hexachlorobiphenyl co-treated with PCB 180] results in decreased expression of MCTP1 mRNA (PMID 25510870)
- [2,4,4'-trichlorobiphenyl co-treated with the compound co-treated with 2,4,5,2',5'-pentachlorobiphenyl co-treated with 2,2',3',4,4',5-hexachlorobiphenyl co-treated with 2,4,5,2',4',5'-hexachlorobiphenyl co-treated with PCB 180] results in decreased expression of MCU mRNA (PMID 25510870)
- [2,4,4'-trichlorobiphenyl co-treated with the compound co-treated with 2,4,5,2',5'-pentachlorobiphenyl co-treated with 2,2',3',4,4',5-hexachlorobiphenyl co-treated with 2,4,5,2',4',5'-hexachlorobiphenyl co-treated with PCB 180] results in increased expression of MDGA1 mRNA (PMID 25510870)
- [2,4,4'-trichlorobiphenyl co-treated with the compound co-treated with 2,4,5,2',5'-pentachlorobiphenyl co-treated with 2,2',3',4,4',5-hexachlorobiphenyl co-treated with 2,4,5,2',4',5'-hexachlorobiphenyl co-treated with PCB 180] results in decreased expression of ME3 mRNA (PMID 25510870)
- [2,4,4'-trichlorobiphenyl co-treated with the compound co-treated with 2,4,5,2',5'-pentachlorobiphenyl co-treated with 2,2',3',4,4',5-hexachlorobiphenyl co-treated with 2,4,5,2',4',5'-hexachlorobiphenyl co-treated with PCB 180] results in increased expression of MELK mRNA (PMID 25510870)
- [2,4,4'-trichlorobiphenyl co-treated with the compound co-treated with 2,4,5,2',5'-pentachlorobiphenyl co-treated with 2,2',3',4,4',5-hexachlorobiphenyl co-treated with 2,4,5,2',4',5'-hexachlorobiphenyl co-treated with PCB 180] results in increased expression of MEOX2 mRNA (PMID 25510870)
- [2,4,4'-trichlorobiphenyl co-treated with the compound co-treated with 2,4,5,2',5'-pentachlorobiphenyl co-treated with 2,2',3',4,4',5-hexachlorobiphenyl co-treated with 2,4,5,2',4',5'-hexachlorobiphenyl co-treated with PCB 180] results in decreased expression of METRN mRNA (PMID 25510870)
- [2,4,4'-trichlorobiphenyl co-treated with the compound co-treated with 2,4,5,2',5'-pentachlorobiphenyl co-treated with 2,2',3',4,4',5-hexachlorobiphenyl co-treated with 2,4,5,2',4',5'-hexachlorobiphenyl co-treated with PCB 180] results in increased expression of MEX3A mRNA (PMID 25510870)
- [2,4,4'-trichlorobiphenyl co-treated with the compound co-treated with 2,4,5,2',5'-pentachlorobiphenyl co-treated with 2,2',3',4,4',5-hexachlorobiphenyl co-treated with 2,4,5,2',4',5'-hexachlorobiphenyl co-treated with PCB 180] results in increased expression of MEX3B mRNA (PMID 25510870)
- [2,4,4'-trichlorobiphenyl co-treated with the compound co-treated with 2,4,5,2',5'-pentachlorobiphenyl co-treated with 2,2',3',4,4',5-hexachlorobiphenyl co-treated with 2,4,5,2',4',5'-hexachlorobiphenyl co-treated with PCB 180] results in decreased expression of MFAP3L mRNA (PMID 25510870)
- [2,4,4'-trichlorobiphenyl co-treated with the compound co-treated with 2,4,5,2',5'-pentachlorobiphenyl co-treated with 2,2',3',4,4',5-hexachlorobiphenyl co-treated with 2,4,5,2',4',5'-hexachlorobiphenyl co-treated with PCB 180] results in increased expression of MFAP4 mRNA (PMID 25510870)
- [2,4,4'-trichlorobiphenyl co-treated with the compound co-treated with 2,4,5,2',5'-pentachlorobiphenyl co-treated with 2,2',3',4,4',5-hexachlorobiphenyl co-treated with 2,4,5,2',4',5'-hexachlorobiphenyl co-treated with PCB 180] results in decreased expression of MFSD4A mRNA (PMID 25510870)
- [2,4,4'-trichlorobiphenyl co-treated with the compound co-treated with 2,4,5,2',5'-pentachlorobiphenyl co-treated with 2,2',3',4,4',5-hexachlorobiphenyl co-treated with 2,4,5,2',4',5'-hexachlorobiphenyl co-treated with PCB 180] results in decreased expression of MGAT4E mRNA (PMID 25510870)
- [2,4,4'-trichlorobiphenyl co-treated with the compound co-treated with 2,4,5,2',5'-pentachlorobiphenyl co-treated with 2,2',3',4,4',5-hexachlorobiphenyl co-treated with 2,4,5,2',4',5'-hexachlorobiphenyl co-treated with PCB 180] results in decreased expression of MGAT5 mRNA (PMID 25510870)
- [2,4,4'-trichlorobiphenyl co-treated with the compound co-treated with 2,4,5,2',5'-pentachlorobiphenyl co-treated with 2,2',3',4,4',5-hexachlorobiphenyl co-treated with 2,4,5,2',4',5'-hexachlorobiphenyl co-treated with PCB 180] results in decreased expression of MGST3 mRNA (PMID 25510870)
- [2,4,4'-trichlorobiphenyl co-treated with the compound co-treated with 2,4,5,2',5'-pentachlorobiphenyl co-treated with 2,2',3',4,4',5-hexachlorobiphenyl co-treated with 2,4,5,2',4',5'-hexachlorobiphenyl co-treated with PCB 180] results in increased expression of MHRT mRNA (PMID 25510870)
- [2,4,4'-trichlorobiphenyl co-treated with the compound co-treated with 2,4,5,2',5'-pentachlorobiphenyl co-treated with 2,2',3',4,4',5-hexachlorobiphenyl co-treated with 2,4,5,2',4',5'-hexachlorobiphenyl co-treated with PCB 180] results in decreased expression of MICAL2 mRNA (PMID 25510870)
- [2,4,4'-trichlorobiphenyl co-treated with the compound co-treated with 2,4,5,2',5'-pentachlorobiphenyl co-treated with 2,2',3',4,4',5-hexachlorobiphenyl co-treated with 2,4,5,2',4',5'-hexachlorobiphenyl co-treated with PCB 180] results in increased expression of MIR17HG mRNA (PMID 25510870)
- [2,4,4'-trichlorobiphenyl co-treated with the compound co-treated with 2,4,5,2',5'-pentachlorobiphenyl co-treated with 2,2',3',4,4',5-hexachlorobiphenyl co-treated with 2,4,5,2',4',5'-hexachlorobiphenyl co-treated with PCB 180] results in increased expression of MIRG mRNA (PMID 25510870)
- [2,4,4'-trichlorobiphenyl co-treated with the compound co-treated with 2,4,5,2',5'-pentachlorobiphenyl co-treated with 2,2',3',4,4',5-hexachlorobiphenyl co-treated with 2,4,5,2',4',5'-hexachlorobiphenyl co-treated with PCB 180] results in increased expression of MIS18A mRNA (PMID 25510870)
- [2,4,4'-trichlorobiphenyl co-treated with the compound co-treated with 2,4,5,2',5'-pentachlorobiphenyl co-treated with 2,2',3',4,4',5-hexachlorobiphenyl co-treated with 2,4,5,2',4',5'-hexachlorobiphenyl co-treated with PCB 180] results in increased expression of MKI67 mRNA (PMID 25510870)
- [2,4,4'-trichlorobiphenyl co-treated with the compound co-treated with 2,4,5,2',5'-pentachlorobiphenyl co-treated with 2,2',3',4,4',5-hexachlorobiphenyl co-treated with 2,4,5,2',4',5'-hexachlorobiphenyl co-treated with PCB 180] results in decreased expression of MLIP mRNA (PMID 25510870)
- [2,4,4'-trichlorobiphenyl co-treated with the compound co-treated with 2,4,5,2',5'-pentachlorobiphenyl co-treated with 2,2',3',4,4',5-hexachlorobiphenyl co-treated with 2,4,5,2',4',5'-hexachlorobiphenyl co-treated with PCB 180] results in increased expression of MLXIP mRNA (PMID 25510870)
- [2,4,4'-trichlorobiphenyl co-treated with the compound co-treated with 2,4,5,2',5'-pentachlorobiphenyl co-treated with 2,2',3',4,4',5-hexachlorobiphenyl co-treated with 2,4,5,2',4',5'-hexachlorobiphenyl co-treated with PCB 180] results in decreased expression of MMAB mRNA (PMID 25510870)
- [2,4,4'-trichlorobiphenyl co-treated with the compound co-treated with 2,4,5,2',5'-pentachlorobiphenyl co-treated with 2,2',3',4,4',5-hexachlorobiphenyl co-treated with 2,4,5,2',4',5'-hexachlorobiphenyl co-treated with PCB 180] results in decreased expression of MMP27 mRNA (PMID 25510870)
- [2,4,4'-trichlorobiphenyl co-treated with the compound co-treated with 2,4,5,2',5'-pentachlorobiphenyl co-treated with 2,2',3',4,4',5-hexachlorobiphenyl co-treated with 2,4,5,2',4',5'-hexachlorobiphenyl co-treated with PCB 180] results in increased expression of MMP28 mRNA (PMID 25510870)
- [2,4,4'-trichlorobiphenyl co-treated with the compound co-treated with 2,4,5,2',5'-pentachlorobiphenyl co-treated with 2,2',3',4,4',5-hexachlorobiphenyl co-treated with 2,4,5,2',4',5'-hexachlorobiphenyl co-treated with PCB 180] results in decreased expression of MOBP mRNA (PMID 25510870)
- [2,4,4'-trichlorobiphenyl co-treated with the compound co-treated with 2,4,5,2',5'-pentachlorobiphenyl co-treated with 2,2',3',4,4',5-hexachlorobiphenyl co-treated with 2,4,5,2',4',5'-hexachlorobiphenyl co-treated with PCB 180] results in decreased expression of MOGAT1 mRNA (PMID 25510870)
- [2,4,4'-trichlorobiphenyl co-treated with the compound co-treated with 2,4,5,2',5'-pentachlorobiphenyl co-treated with 2,2',3',4,4',5-hexachlorobiphenyl co-treated with 2,4,5,2',4',5'-hexachlorobiphenyl co-treated with PCB 180] results in decreased expression of MPTX1 mRNA (PMID 25510870)
- [2,4,4'-trichlorobiphenyl co-treated with the compound co-treated with 2,4,5,2',5'-pentachlorobiphenyl co-treated with 2,2',3',4,4',5-hexachlorobiphenyl co-treated with 2,4,5,2',4',5'-hexachlorobiphenyl co-treated with PCB 180] results in decreased expression of MRAP2 mRNA (PMID 25510870)
- [2,4,4'-trichlorobiphenyl co-treated with the compound co-treated with 2,4,5,2',5'-pentachlorobiphenyl co-treated with 2,2',3',4,4',5-hexachlorobiphenyl co-treated with 2,4,5,2',4',5'-hexachlorobiphenyl co-treated with PCB 180] results in increased expression of MRGPRA4 mRNA (PMID 25510870)
- [2,4,4'-trichlorobiphenyl co-treated with the compound co-treated with 2,4,5,2',5'-pentachlorobiphenyl co-treated with 2,2',3',4,4',5-hexachlorobiphenyl co-treated with 2,4,5,2',4',5'-hexachlorobiphenyl co-treated with PCB 180] results in decreased expression of MRGPRB1 mRNA (PMID 25510870)
- [2,4,4'-trichlorobiphenyl co-treated with the compound co-treated with 2,4,5,2',5'-pentachlorobiphenyl co-treated with 2,2',3',4,4',5-hexachlorobiphenyl co-treated with 2,4,5,2',4',5'-hexachlorobiphenyl co-treated with PCB 180] results in increased expression of MRGPRX2 mRNA (PMID 25510870)
- [2,4,4'-trichlorobiphenyl co-treated with the compound co-treated with 2,4,5,2',5'-pentachlorobiphenyl co-treated with 2,2',3',4,4',5-hexachlorobiphenyl co-treated with 2,4,5,2',4',5'-hexachlorobiphenyl co-treated with PCB 180] results in decreased expression of MROH7 mRNA (PMID 25510870)
- [2,4,4'-trichlorobiphenyl co-treated with the compound co-treated with 2,4,5,2',5'-pentachlorobiphenyl co-treated with 2,2',3',4,4',5-hexachlorobiphenyl co-treated with 2,4,5,2',4',5'-hexachlorobiphenyl co-treated with PCB 180] results in decreased expression of MS4A13 mRNA (PMID 25510870)
- [2,4,4'-trichlorobiphenyl co-treated with the compound co-treated with 2,4,5,2',5'-pentachlorobiphenyl co-treated with 2,2',3',4,4',5-hexachlorobiphenyl co-treated with 2,4,5,2',4',5'-hexachlorobiphenyl co-treated with PCB 180] results in decreased expression of MSH4 mRNA (PMID 25510870)
- [2,4,4'-trichlorobiphenyl co-treated with the compound co-treated with 2,4,5,2',5'-pentachlorobiphenyl co-treated with 2,2',3',4,4',5-hexachlorobiphenyl co-treated with 2,4,5,2',4',5'-hexachlorobiphenyl co-treated with PCB 180] results in increased expression of MSH6 mRNA (PMID 25510870)
- [2,4,4'-trichlorobiphenyl co-treated with the compound co-treated with 2,4,5,2',5'-pentachlorobiphenyl co-treated with 2,2',3',4,4',5-hexachlorobiphenyl co-treated with 2,4,5,2',4',5'-hexachlorobiphenyl co-treated with PCB 180] results in increased expression of MSR1 mRNA (PMID 25510870)
- [2,4,4'-trichlorobiphenyl co-treated with the compound co-treated with 2,4,5,2',5'-pentachlorobiphenyl co-treated with 2,2',3',4,4',5-hexachlorobiphenyl co-treated with 2,4,5,2',4',5'-hexachlorobiphenyl co-treated with PCB 180] results in increased expression of MSS51 mRNA (PMID 25510870)
- [2,4,4'-trichlorobiphenyl co-treated with the compound co-treated with 2,4,5,2',5'-pentachlorobiphenyl co-treated with 2,2',3',4,4',5-hexachlorobiphenyl co-treated with 2,4,5,2',4',5'-hexachlorobiphenyl co-treated with PCB 180] results in decreased expression of MTAG2 mRNA (PMID 25510870)
- [2,4,4'-trichlorobiphenyl co-treated with the compound co-treated with 2,4,5,2',5'-pentachlorobiphenyl co-treated with 2,2',3',4,4',5-hexachlorobiphenyl co-treated with 2,4,5,2',4',5'-hexachlorobiphenyl co-treated with PCB 180] results in increased expression of MTHFR mRNA (PMID 25510870)
- [2,4,4'-trichlorobiphenyl co-treated with the compound co-treated with 2,4,5,2',5'-pentachlorobiphenyl co-treated with 2,2',3',4,4',5-hexachlorobiphenyl co-treated with 2,4,5,2',4',5'-hexachlorobiphenyl co-treated with PCB 180] results in decreased expression of MTM1 mRNA (PMID 25510870)
- [2,4,4'-trichlorobiphenyl co-treated with the compound co-treated with 2,4,5,2',5'-pentachlorobiphenyl co-treated with 2,2',3',4,4',5-hexachlorobiphenyl co-treated with 2,4,5,2',4',5'-hexachlorobiphenyl co-treated with PCB 180] results in increased expression of MTMR14 mRNA (PMID 25510870)
- [2,4,4'-trichlorobiphenyl co-treated with the compound co-treated with 2,4,5,2',5'-pentachlorobiphenyl co-treated with 2,2',3',4,4',5-hexachlorobiphenyl co-treated with 2,4,5,2',4',5'-hexachlorobiphenyl co-treated with PCB 180] results in decreased expression of MUP6 mRNA (PMID 25510870)
- [2,4,4'-trichlorobiphenyl co-treated with the compound co-treated with 2,4,5,2',5'-pentachlorobiphenyl co-treated with 2,2',3',4,4',5-hexachlorobiphenyl co-treated with 2,4,5,2',4',5'-hexachlorobiphenyl co-treated with PCB 180] results in increased expression of MXD3 mRNA (PMID 25510870)
- [2,4,4'-trichlorobiphenyl co-treated with the compound co-treated with 2,4,5,2',5'-pentachlorobiphenyl co-treated with 2,2',3',4,4',5-hexachlorobiphenyl co-treated with 2,4,5,2',4',5'-hexachlorobiphenyl co-treated with PCB 180] results in increased expression of MYBL2 mRNA (PMID 25510870)
- [2,4,4'-trichlorobiphenyl co-treated with the compound co-treated with 2,4,5,2',5'-pentachlorobiphenyl co-treated with 2,2',3',4,4',5-hexachlorobiphenyl co-treated with 2,4,5,2',4',5'-hexachlorobiphenyl co-treated with PCB 180] results in increased expression of MYCN mRNA (PMID 25510870)
- [2,4,4'-trichlorobiphenyl co-treated with the compound co-treated with 2,4,5,2',5'-pentachlorobiphenyl co-treated with 2,2',3',4,4',5-hexachlorobiphenyl co-treated with 2,4,5,2',4',5'-hexachlorobiphenyl co-treated with PCB 180] results in decreased expression of MYH13 mRNA (PMID 25510870)
- [2,4,4'-trichlorobiphenyl co-treated with the compound co-treated with 2,4,5,2',5'-pentachlorobiphenyl co-treated with 2,2',3',4,4',5-hexachlorobiphenyl co-treated with 2,4,5,2',4',5'-hexachlorobiphenyl co-treated with PCB 180] results in decreased expression of MYL7 mRNA (PMID 25510870)
- [2,4,4'-trichlorobiphenyl co-treated with the compound co-treated with 2,4,5,2',5'-pentachlorobiphenyl co-treated with 2,2',3',4,4',5-hexachlorobiphenyl co-treated with 2,4,5,2',4',5'-hexachlorobiphenyl co-treated with PCB 180] results in increased expression of MYLK2 mRNA (PMID 25510870)
- [2,4,4'-trichlorobiphenyl co-treated with the compound co-treated with 2,4,5,2',5'-pentachlorobiphenyl co-treated with 2,2',3',4,4',5-hexachlorobiphenyl co-treated with 2,4,5,2',4',5'-hexachlorobiphenyl co-treated with PCB 180] results in increased expression of MYO19 mRNA (PMID 25510870)
- [2,4,4'-trichlorobiphenyl co-treated with the compound co-treated with 2,4,5,2',5'-pentachlorobiphenyl co-treated with 2,2',3',4,4',5-hexachlorobiphenyl co-treated with 2,4,5,2',4',5'-hexachlorobiphenyl co-treated with PCB 180] results in increased expression of MYO1B mRNA (PMID 25510870)
- [2,4,4'-trichlorobiphenyl co-treated with the compound co-treated with 2,4,5,2',5'-pentachlorobiphenyl co-treated with 2,2',3',4,4',5-hexachlorobiphenyl co-treated with 2,4,5,2',4',5'-hexachlorobiphenyl co-treated with PCB 180] results in decreased expression of MYO1H mRNA (PMID 25510870)
- [2,4,4'-trichlorobiphenyl co-treated with the compound co-treated with 2,4,5,2',5'-pentachlorobiphenyl co-treated with 2,2',3',4,4',5-hexachlorobiphenyl co-treated with 2,4,5,2',4',5'-hexachlorobiphenyl co-treated with PCB 180] results in decreased expression of MYRFL mRNA (PMID 25510870)
- [2,4,4'-trichlorobiphenyl co-treated with the compound co-treated with 2,4,5,2',5'-pentachlorobiphenyl co-treated with 2,2',3',4,4',5-hexachlorobiphenyl co-treated with 2,4,5,2',4',5'-hexachlorobiphenyl co-treated with PCB 180] results in increased expression of MYT1 mRNA (PMID 25510870)
- [2,4,4'-trichlorobiphenyl co-treated with the compound co-treated with 2,4,5,2',5'-pentachlorobiphenyl co-treated with 2,2',3',4,4',5-hexachlorobiphenyl co-treated with 2,4,5,2',4',5'-hexachlorobiphenyl co-treated with PCB 180] results in decreased expression of N4BP1 mRNA (PMID 25510870)
- [2,4,4'-trichlorobiphenyl co-treated with the compound co-treated with 2,4,5,2',5'-pentachlorobiphenyl co-treated with 2,2',3',4,4',5-hexachlorobiphenyl co-treated with 2,4,5,2',4',5'-hexachlorobiphenyl co-treated with PCB 180] results in decreased expression of NAB2 mRNA (PMID 25510870)
- [2,4,4'-trichlorobiphenyl co-treated with the compound co-treated with 2,4,5,2',5'-pentachlorobiphenyl co-treated with 2,2',3',4,4',5-hexachlorobiphenyl co-treated with 2,4,5,2',4',5'-hexachlorobiphenyl co-treated with PCB 180] results in increased expression of NABP1 mRNA (PMID 25510870)
- [2,4,4'-trichlorobiphenyl co-treated with the compound co-treated with 2,4,5,2',5'-pentachlorobiphenyl co-treated with 2,2',3',4,4',5-hexachlorobiphenyl co-treated with 2,4,5,2',4',5'-hexachlorobiphenyl co-treated with PCB 180] results in decreased expression of NAGS mRNA (PMID 25510870)
- [2,4,4'-trichlorobiphenyl co-treated with the compound co-treated with 2,4,5,2',5'-pentachlorobiphenyl co-treated with 2,2',3',4,4',5-hexachlorobiphenyl co-treated with 2,4,5,2',4',5'-hexachlorobiphenyl co-treated with PCB 180] results in decreased expression of NALCN mRNA (PMID 25510870)
- [2,4,4'-trichlorobiphenyl co-treated with the compound co-treated with 2,4,5,2',5'-pentachlorobiphenyl co-treated with 2,2',3',4,4',5-hexachlorobiphenyl co-treated with 2,4,5,2',4',5'-hexachlorobiphenyl co-treated with PCB 180] results in decreased expression of NALF2 mRNA (PMID 25510870)
- [2,4,4'-trichlorobiphenyl co-treated with the compound co-treated with 2,4,5,2',5'-pentachlorobiphenyl co-treated with 2,2',3',4,4',5-hexachlorobiphenyl co-treated with 2,4,5,2',4',5'-hexachlorobiphenyl co-treated with PCB 180] results in increased expression of NANOS2 mRNA (PMID 25510870)
- [2,4,4'-trichlorobiphenyl co-treated with the compound co-treated with 2,4,5,2',5'-pentachlorobiphenyl co-treated with 2,2',3',4,4',5-hexachlorobiphenyl co-treated with 2,4,5,2',4',5'-hexachlorobiphenyl co-treated with PCB 180] results in decreased expression of NAP1L5 mRNA (PMID 25510870)
- [2,4,4'-trichlorobiphenyl co-treated with the compound co-treated with 2,4,5,2',5'-pentachlorobiphenyl co-treated with 2,2',3',4,4',5-hexachlorobiphenyl co-treated with 2,4,5,2',4',5'-hexachlorobiphenyl co-treated with PCB 180] results in increased expression of NASP mRNA (PMID 25510870)
- [2,4,4'-trichlorobiphenyl co-treated with the compound co-treated with 2,4,5,2',5'-pentachlorobiphenyl co-treated with 2,2',3',4,4',5-hexachlorobiphenyl co-treated with 2,4,5,2',4',5'-hexachlorobiphenyl co-treated with PCB 180] results in decreased expression of NAT8 mRNA (PMID 25510870)
- [2,4,4'-trichlorobiphenyl co-treated with the compound co-treated with 2,4,5,2',5'-pentachlorobiphenyl co-treated with 2,2',3',4,4',5-hexachlorobiphenyl co-treated with 2,4,5,2',4',5'-hexachlorobiphenyl co-treated with PCB 180] results in decreased expression of NAT8F2 mRNA (PMID 25510870)
- [2,4,4'-trichlorobiphenyl co-treated with the compound co-treated with 2,4,5,2',5'-pentachlorobiphenyl co-treated with 2,2',3',4,4',5-hexachlorobiphenyl co-treated with 2,4,5,2',4',5'-hexachlorobiphenyl co-treated with PCB 180] results in increased expression of NAV2 mRNA (PMID 25510870)
- [2,4,4'-trichlorobiphenyl co-treated with the compound co-treated with 2,4,5,2',5'-pentachlorobiphenyl co-treated with 2,2',3',4,4',5-hexachlorobiphenyl co-treated with 2,4,5,2',4',5'-hexachlorobiphenyl co-treated with PCB 180] results in increased expression of NCAPD2 mRNA (PMID 25510870)
- [2,4,4'-trichlorobiphenyl co-treated with the compound co-treated with 2,4,5,2',5'-pentachlorobiphenyl co-treated with 2,2',3',4,4',5-hexachlorobiphenyl co-treated with 2,4,5,2',4',5'-hexachlorobiphenyl co-treated with PCB 180] results in increased expression of NCAPG mRNA (PMID 25510870)
- [2,4,4'-trichlorobiphenyl co-treated with the compound co-treated with 2,4,5,2',5'-pentachlorobiphenyl co-treated with 2,2',3',4,4',5-hexachlorobiphenyl co-treated with 2,4,5,2',4',5'-hexachlorobiphenyl co-treated with PCB 180] results in increased expression of NCAPG2 mRNA (PMID 25510870)
- [2,4,4'-trichlorobiphenyl co-treated with the compound co-treated with 2,4,5,2',5'-pentachlorobiphenyl co-treated with 2,2',3',4,4',5-hexachlorobiphenyl co-treated with 2,4,5,2',4',5'-hexachlorobiphenyl co-treated with PCB 180] results in increased expression of NCAPH mRNA (PMID 25510870)
- [2,4,4'-trichlorobiphenyl co-treated with the compound co-treated with 2,4,5,2',5'-pentachlorobiphenyl co-treated with 2,2',3',4,4',5-hexachlorobiphenyl co-treated with 2,4,5,2',4',5'-hexachlorobiphenyl co-treated with PCB 180] results in decreased expression of NDUFA2 mRNA (PMID 25510870)
- [2,4,4'-trichlorobiphenyl co-treated with the compound co-treated with 2,4,5,2',5'-pentachlorobiphenyl co-treated with 2,2',3',4,4',5-hexachlorobiphenyl co-treated with 2,4,5,2',4',5'-hexachlorobiphenyl co-treated with PCB 180] results in decreased expression of NDUFA7 mRNA (PMID 25510870)
- [2,4,4'-trichlorobiphenyl co-treated with the compound co-treated with 2,4,5,2',5'-pentachlorobiphenyl co-treated with 2,2',3',4,4',5-hexachlorobiphenyl co-treated with 2,4,5,2',4',5'-hexachlorobiphenyl co-treated with PCB 180] results in decreased expression of NDUFV3 mRNA (PMID 25510870)
- [2,4,4'-trichlorobiphenyl co-treated with the compound co-treated with 2,4,5,2',5'-pentachlorobiphenyl co-treated with 2,2',3',4,4',5-hexachlorobiphenyl co-treated with 2,4,5,2',4',5'-hexachlorobiphenyl co-treated with PCB 180] results in decreased expression of NECAB1 mRNA (PMID 25510870)
- [2,4,4'-trichlorobiphenyl co-treated with the compound co-treated with 2,4,5,2',5'-pentachlorobiphenyl co-treated with 2,2',3',4,4',5-hexachlorobiphenyl co-treated with 2,4,5,2',4',5'-hexachlorobiphenyl co-treated with PCB 180] results in decreased expression of NECAB2 mRNA (PMID 25510870)
- [2,4,4'-trichlorobiphenyl co-treated with the compound co-treated with 2,4,5,2',5'-pentachlorobiphenyl co-treated with 2,2',3',4,4',5-hexachlorobiphenyl co-treated with 2,4,5,2',4',5'-hexachlorobiphenyl co-treated with PCB 180] results in decreased expression of NECTIN4 mRNA (PMID 25510870)
- [2,4,4'-trichlorobiphenyl co-treated with the compound co-treated with 2,4,5,2',5'-pentachlorobiphenyl co-treated with 2,2',3',4,4',5-hexachlorobiphenyl co-treated with 2,4,5,2',4',5'-hexachlorobiphenyl co-treated with PCB 180] results in increased expression of NEDD4L mRNA (PMID 25510870)
- [2,4,4'-trichlorobiphenyl co-treated with the compound co-treated with 2,4,5,2',5'-pentachlorobiphenyl co-treated with 2,2',3',4,4',5-hexachlorobiphenyl co-treated with 2,4,5,2',4',5'-hexachlorobiphenyl co-treated with PCB 180] results in decreased expression of NEFH mRNA (PMID 25510870)
- [2,4,4'-trichlorobiphenyl co-treated with the compound co-treated with 2,4,5,2',5'-pentachlorobiphenyl co-treated with 2,2',3',4,4',5-hexachlorobiphenyl co-treated with 2,4,5,2',4',5'-hexachlorobiphenyl co-treated with PCB 180] results in decreased expression of NEFL mRNA (PMID 25510870)
- [2,4,4'-trichlorobiphenyl co-treated with the compound co-treated with 2,4,5,2',5'-pentachlorobiphenyl co-treated with 2,2',3',4,4',5-hexachlorobiphenyl co-treated with 2,4,5,2',4',5'-hexachlorobiphenyl co-treated with PCB 180] results in increased expression of NEIL3 mRNA (PMID 25510870)
- [2,4,4'-trichlorobiphenyl co-treated with the compound co-treated with 2,4,5,2',5'-pentachlorobiphenyl co-treated with 2,2',3',4,4',5-hexachlorobiphenyl co-treated with 2,4,5,2',4',5'-hexachlorobiphenyl co-treated with PCB 180] results in increased expression of NEK2 mRNA (PMID 25510870)
- [2,4,4'-trichlorobiphenyl co-treated with the compound co-treated with 2,4,5,2',5'-pentachlorobiphenyl co-treated with 2,2',3',4,4',5-hexachlorobiphenyl co-treated with 2,4,5,2',4',5'-hexachlorobiphenyl co-treated with PCB 180] results in decreased expression of NELL2 mRNA (PMID 25510870)
- [2,4,4'-trichlorobiphenyl co-treated with the compound co-treated with 2,4,5,2',5'-pentachlorobiphenyl co-treated with 2,2',3',4,4',5-hexachlorobiphenyl co-treated with 2,4,5,2',4',5'-hexachlorobiphenyl co-treated with PCB 180] results in decreased expression of NEURL1A mRNA (PMID 25510870)
- [2,4,4'-trichlorobiphenyl co-treated with the compound co-treated with 2,4,5,2',5'-pentachlorobiphenyl co-treated with 2,2',3',4,4',5-hexachlorobiphenyl co-treated with 2,4,5,2',4',5'-hexachlorobiphenyl co-treated with PCB 180] results in increased expression of NEUROD4 mRNA (PMID 25510870)
- [2,4,4'-trichlorobiphenyl co-treated with the compound co-treated with 2,4,5,2',5'-pentachlorobiphenyl co-treated with 2,2',3',4,4',5-hexachlorobiphenyl co-treated with 2,4,5,2',4',5'-hexachlorobiphenyl co-treated with PCB 180] results in increased expression of NFIB mRNA (PMID 25510870)
- [2,4,4'-trichlorobiphenyl co-treated with the compound co-treated with 2,4,5,2',5'-pentachlorobiphenyl co-treated with 2,2',3',4,4',5-hexachlorobiphenyl co-treated with 2,4,5,2',4',5'-hexachlorobiphenyl co-treated with PCB 180] results in increased expression of NFYA mRNA (PMID 25510870)
- [2,4,4'-trichlorobiphenyl co-treated with the compound co-treated with 2,4,5,2',5'-pentachlorobiphenyl co-treated with 2,2',3',4,4',5-hexachlorobiphenyl co-treated with 2,4,5,2',4',5'-hexachlorobiphenyl co-treated with PCB 180] results in increased expression of NFYB mRNA (PMID 25510870)
- [2,4,4'-trichlorobiphenyl co-treated with the compound co-treated with 2,4,5,2',5'-pentachlorobiphenyl co-treated with 2,2',3',4,4',5-hexachlorobiphenyl co-treated with 2,4,5,2',4',5'-hexachlorobiphenyl co-treated with PCB 180] results in increased expression of NHLH1 mRNA (PMID 25510870)
- [2,4,4'-trichlorobiphenyl co-treated with the compound co-treated with 2,4,5,2',5'-pentachlorobiphenyl co-treated with 2,2',3',4,4',5-hexachlorobiphenyl co-treated with 2,4,5,2',4',5'-hexachlorobiphenyl co-treated with PCB 180] results in increased expression of NHLH2 mRNA (PMID 25510870)
- [2,4,4'-trichlorobiphenyl co-treated with the compound co-treated with 2,4,5,2',5'-pentachlorobiphenyl co-treated with 2,2',3',4,4',5-hexachlorobiphenyl co-treated with 2,4,5,2',4',5'-hexachlorobiphenyl co-treated with PCB 180] results in increased expression of NIBAN3 mRNA (PMID 25510870)
- [2,4,4'-trichlorobiphenyl co-treated with the compound co-treated with 2,4,5,2',5'-pentachlorobiphenyl co-treated with 2,2',3',4,4',5-hexachlorobiphenyl co-treated with 2,4,5,2',4',5'-hexachlorobiphenyl co-treated with PCB 180] results in decreased expression of NKAIN2 mRNA (PMID 25510870)
- [2,4,4'-trichlorobiphenyl co-treated with the compound co-treated with 2,4,5,2',5'-pentachlorobiphenyl co-treated with 2,2',3',4,4',5-hexachlorobiphenyl co-treated with 2,4,5,2',4',5'-hexachlorobiphenyl co-treated with PCB 180] results in increased expression of NKD1 mRNA (PMID 25510870)
- [2,4,4'-trichlorobiphenyl co-treated with the compound co-treated with 2,4,5,2',5'-pentachlorobiphenyl co-treated with 2,2',3',4,4',5-hexachlorobiphenyl co-treated with 2,4,5,2',4',5'-hexachlorobiphenyl co-treated with PCB 180] results in decreased expression of NLRP2 mRNA (PMID 25510870)
- [2,4,4'-trichlorobiphenyl co-treated with the compound co-treated with 2,4,5,2',5'-pentachlorobiphenyl co-treated with 2,2',3',4,4',5-hexachlorobiphenyl co-treated with 2,4,5,2',4',5'-hexachlorobiphenyl co-treated with PCB 180] results in increased expression of NLRP4E mRNA (PMID 25510870)
- [2,4,4'-trichlorobiphenyl co-treated with the compound co-treated with 2,4,5,2',5'-pentachlorobiphenyl co-treated with 2,2',3',4,4',5-hexachlorobiphenyl co-treated with 2,4,5,2',4',5'-hexachlorobiphenyl co-treated with PCB 180] results in increased expression of NLRP5 mRNA (PMID 25510870)
- [2,4,4'-trichlorobiphenyl co-treated with the compound co-treated with 2,4,5,2',5'-pentachlorobiphenyl co-treated with 2,2',3',4,4',5-hexachlorobiphenyl co-treated with 2,4,5,2',4',5'-hexachlorobiphenyl co-treated with PCB 180] results in decreased expression of NLRP9A mRNA (PMID 25510870)
- [2,4,4'-trichlorobiphenyl co-treated with the compound co-treated with 2,4,5,2',5'-pentachlorobiphenyl co-treated with 2,2',3',4,4',5-hexachlorobiphenyl co-treated with 2,4,5,2',4',5'-hexachlorobiphenyl co-treated with PCB 180] results in decreased expression of NLRP9B mRNA (PMID 25510870)

Compound: 2,5,2',5'-tetrachlorobiphenyl (MeSH C009407)
